Relations of Homo sapiens RNASEH1-DT in Comparative Toxicogenomics Database, through Pathway Commons

RNASEH1-DT is affected by cylindrospermopsin [PMID 24921660]; doxorubicin [PMID 29803840]; valproic acid [PMID 25979313, 37505509].